Reaction: gamma-Pentachlorocyclohexene <-> HCl + 1,3,4,6-Tetrachloro-1,4-cyclohexadiene (SABIO-RK)